2-dehydro-3-deoxyphosphooctonate aldolase (KDO 8-P synthase)
KEGG ortholog K01627
Symbol: kdsA
EC: 2.5.1.55

Reactions catalysed
  3-Deoxy-D-manno-octulosonate 8-phosphate + Orthophosphate <=> Phosphoenolpyruvate + D-Arabinose 5-phosphate + H2O (R03254)

Pathways
  O-Antigen nucleotide sugar biosynthesis (map00541)
  Metabolic pathways (map01100)
  Biosynthesis of nucleotide sugars (map01250)

Modules
  CMP-KDO biosynthesis, ribulose-5P => CMP-KDO (M00063)

Functional classification
  KEGG Orthology (KO) > Brite Hierarchies > Protein families: metabolism > Lipopolysaccharide biosynthesis proteins
  Enzymes > 2. Transferases > 2.5  Transferring alkyl or aryl groups, other than methyl groups > 2.5.1  Transferring alkyl or aryl groups, other than methyl groups (only sub-subclass identified to date) > 2.5.1.55  3-deoxy-8-phosphooctulonate synthase
  Lipopolysaccharide biosynthesis proteins > Lipid A

Genes in model organisms
  Arabidopsis thaliana (thale cress): ATKDSA2, AtkdsA1
  Escherichia coli K-12 MG1655: kdsA
  Oryza sativa japonica (Japanese rice): 4351779
  Pseudomonas aeruginosa PAO1: kdsA

Cross-references
  COG: COG2877
  GO: 0008676

References
  Woisetschlager M and Hogenauer G. The kdsA gene coding for 3-deoxy-D-manno-octulosonic acid 8-phosphate synthetase is part of an operon in Escherichia coli. Mol Gen Genet 207:369-73 (1987) PMID:3039295
  Matsuura K et al. Arabidopsis 3-deoxy-D-manno-oct-2-ulosonate-8-phosphate synthase: cDNA cloning and expression analyses. J Exp Bot 54:1785-7 (2003) doi:10.1093/jxb/erg181
